# Mirasan
KEGG compound C11716

## Properties
Formula: C13H21ClN2
Exact mass: 240.1393
Mol weight: 240.7722

## Cross-references
CAS: 2519-75-7
PubChem: 13881
ChEBI: 6944
NIKKAJI: J1.582.271F
